Organism: Neisseria gonorrhoeae (strain ATCC 700825 / FA 1090)

Sub-pathway: D-glycero-alpha-D-manno-heptose 7-phosphate and D-glycero-beta-D-manno-heptose 7-phosphate from sedoheptulose 7-phosphate
Step 1 of 1: Phosphoheptose isomerase, gene gmhA (NGO_1986), UniProt Q5F5E3, EC 5.3.1.28
  2 D-sedoheptulose 7-phosphate = D-glycero-alpha-D-manno-heptose 7-phosphate + D-glycero-beta-D-manno-heptose 7-phosphate [RHEA:27489]
  Cofactors: Zn(2+)
  Location: Cytoplasm
  Evidence for the pathway: by sequence model

Pathway: D-glycero-D-manno-heptose 7-phosphate biosynthesis (carbohydrate biosynthesis) in Neisseria gonorrhoeae (strain ATCC 700825 / FA 1090).
